Leukotrienes
============

SwissLipids class SLM:000501316.
Parent class: Eicosanoid derivatives
ChEBI: CHEBI:62942
Lipid structures in the class: 17